Olfr419 (MGI:MGI:3030253)
GO-CAM causal activity model. Organism: Mus musculus.

Annotated activities:
- Or10z1 acts causally upstream of or within G protein-coupled receptor signaling pathway [PMID 14611657]
- Or10z1 acts causally upstream of or within sensory perception of smell [PMID 14611657]
- Or10z1 has olfactory receptor activity [PMID 14611657]
Other statements:
- Or10z1 (located in membrane) [PMID 14611657]